Organism: Salmonella schwarzengrund (strain CVM19633)

Member: Uronate isomerase, gene uxaC (SeSA_A3319), UniProt B4TVB3, EC 5.3.1.12
  D-glucuronate = D-fructuronate [RHEA:13049]
  aldehydo-D-galacturonate = keto-D-tagaturonate [RHEA:27702]
  Evidence for the pathway: by sequence model
Member: Mannonate dehydratase, gene uxuA (SeSA_A3317), UniProt B4TVB1, EC 4.2.1.8
  D-mannonate = 2-dehydro-3-deoxy-D-gluconate + H2O [RHEA:20097]
  Cofactors: Fe(2+), Mn(2+)
  Function: Catalyzes the dehydration of D-mannonate.
  Evidence for the pathway: by sequence model

Pathway: pentose and glucuronate interconversion (carbohydrate metabolism) in Salmonella schwarzengrund (strain CVM19633).
